Cd209f (MGI:MGI:1916392)
GO-CAM causal activity model. Organism: Mus musculus.

Annotated activities:
- Cd209f has D-mannose binding [direct assay: PMID 16682406]